Regulon: DVU2423 regulon
Organism: Desulfovibrio vulgaris Hildenborough
Source: RegPrecise 3
Regulator type: Transcription factor
Size: 4 genes in 2 operons
Method: comparative genomics reconstruction; positions are relative to the first gene's start codon
Biological process: Nitrogen metabolism
Regulator family: HxlR
Regulator locus tag: DVU2423
Regulog: DVU2423 - Desulfovibrionales

Regulated operons:
- DVU2423. Site: TTGTACCCTAGAGGATACCA at -19 (score 5.3). Genes: DVU2423: Transcriptional regulator, HxlR family.
- DVU2422-dmpI-DVU2420. Site: TGGTATCCTCTAGGGTACAA at -102 (score 5.3). Genes: DVU2422: Nitroreductase family protein; dmpI (DVU2421): 4-oxalocrotonate tautomerase (EC 5.3.2.-); DVU2420: conserved hypothetical protein.
